Organism: Bacillus pumilus (strain SAFR-032)

Sub-pathway: S-methyl-5-thio-alpha-D-ribose 1-phosphate from S-methyl-5'-thioadenosine (hydrolase route)
Step 1 of 2: 5'-methylthioadenosine/S-adenosylhomocysteine nucleosidase, gene mtnN (BPUM_2362), UniProt A8FFL1, EC 3.2.2.9
  S-adenosyl-L-homocysteine + H2O = S-(5-deoxy-D-ribos-5-yl)-L-homocysteine + adenine [RHEA:17805]
  S-methyl-5'-thioadenosine + H2O = 5-(methylsulfanyl)-D-ribose + adenine [RHEA:13617]
  5'-deoxyadenosine + H2O => 5-deoxy-D-ribose + adenine [RHEA:29859]
  Function: Catalyzes the irreversible cleavage of the glycosidic bond in both 5'-methylthioadenosine (MTA) and S-adenosylhomocysteine (SAH/AdoHcy) to adenine and the corresponding thioribose, 5'-methylthioribose and S-ribosylhomocysteine, respectively. Also cleaves 5'-deoxyadenosine, a toxic by-product of radical S-adenosylmethionine (SAM) enzymes, into 5-deoxyribose and adenine.
  Evidence for the pathway: by sequence model
Step 2 of 2: Methylthioribose kinase, gene mtnK (BPUM_1250), UniProt A8FCG6, EC 2.7.1.100
  5-(methylsulfanyl)-D-ribose + ATP = 5-(methylsulfanyl)-alpha-D-ribose 1-phosphate + ADP + H(+) [RHEA:22312]
  Evidence for the pathway: by sequence model

Sub-pathway: L-methionine from S-methyl-5-thio-alpha-D-ribose 1-phosphate
Step 1 of 6: Methylthioribose-1-phosphate isomerase, gene mtnA (BPUM_1249), UniProt A8FCG5, EC 5.3.1.23
  5-(methylsulfanyl)-alpha-D-ribose 1-phosphate = 5-(methylsulfanyl)-D-ribulose 1-phosphate [RHEA:19989]
  Evidence for the pathway: by sequence model
Step 2 of 6: Methylthioribulose-1-phosphate dehydratase, gene mtnB (BPUM_1254), UniProt A8FCH0, EC 4.2.1.109
  5-(methylsulfanyl)-D-ribulose 1-phosphate = 5-methylsulfanyl-2,3-dioxopentyl phosphate + H2O [RHEA:15549]
  Cofactors: Zn(2+)
  Function: Catalyzes the dehydration of methylthioribulose-1-phosphate (MTRu-1-P) into 2,3-diketo-5-methylthiopentyl-1-phosphate (DK-MTP-1-P).
  Evidence for the pathway: by sequence model
Step 3 of 6: 2,3-diketo-5-methylthiopentyl-1-phosphate enolase, gene mtnW (BPUM_1252), UniProt A8FCG8, EC 5.3.2.5
  5-methylsulfanyl-2,3-dioxopentyl phosphate = 2-hydroxy-5-methylsulfanyl-3-oxopent-1-enyl phosphate [RHEA:18769]
  Cofactors: Mg(2+)
  Evidence for the pathway: by sequence model
Step 4 of 6: 2-hydroxy-3-keto-5-methylthiopentenyl-1-phosphate phosphatase, gene mtnX (BPUM_1253), UniProt A8FCG9, EC 3.1.3.87
  2-hydroxy-5-methylsulfanyl-3-oxopent-1-enyl phosphate + H2O = 1,2-dihydroxy-5-(methylsulfanyl)pent-1-en-3-one + phosphate [RHEA:14481]
  Function: Dephosphorylates 2-hydroxy-3-keto-5-methylthiopentenyl-1-phosphate (HK-MTPenyl-1-P) yielding 1,2-dihydroxy-3-keto-5-methylthiopentene (DHK-MTPene).
  Evidence for the pathway: by sequence model
Step 5 of 6: Acireductone dioxygenase, gene mtnD (BPUM_1255), UniProt A8FCH1, EC 1.13.11.54, 1.13.11.53
  1,2-dihydroxy-5-(methylsulfanyl)pent-1-en-3-one + O2 = 3-(methylsulfanyl)propanoate + CO + formate + 2 H(+) [RHEA:14161]
  1,2-dihydroxy-5-(methylsulfanyl)pent-1-en-3-one + O2 = 4-methylsulfanyl-2-oxobutanoate + formate + 2 H(+) [RHEA:24504]
  Cofactors: Fe(2+), Ni(2+)
  Evidence for the pathway: by sequence model

Pathway: L-methionine biosynthesis via salvage pathway (amino-acid biosynthesis) in Bacillus pumilus (strain SAFR-032).
